MNXR107320: 1,4-alpha-D-glucan:1,6-alpha-D-glucan 6-alpha-D-glucosyltransferase

Reaction: Amylose (MNXM727735) [side 1] + Dextran (MNXM733421) [side 1] = Amylose (MNXM727735) [side 2] + Dextran (MNXM733421) [side 2]
Mass and charge balanced. Transport between compartments.
Compounds:
- Amylose (MNXM727735; keggC:C00718), C6H10O5*2, charge 0, SMILES [*]O[C@H]1O[C@H](CO)[C@@H]([*])[C@H](O)[C@H]1O
- Dextran (MNXM733421; keggC:C00372), C12H20O10*2, charge 0, SMILES [*]OC[C@H]1O[C@H](OC[C@H]2OC([*])[C@H](O)[C@@H](O)[C@@H]2O)[C@H](O)[C@@H](O)[C@@H]1O
EC numbers: 2.4.1.2 (dextrin dextranase)

The same reaction in each source database:
- KEGG R02121#1 (1,4-alpha-D-glucan:1,6-alpha-D-glucan 6-alpha-D-glucosyltransferase): Dextran [inside] + Amylose [inside] <=> Dextran [outside] + Amylose [outside]
